Glutamate metabolism;Nitrogen metabolism;Arginine and proline metabolism in Plasmodium vivax Sal-1
Subsystem of iAM_Pv461, a genome-scale metabolic model of Plasmodium vivax Sal-1. It holds 1 reaction and 2 genes.
The model file names no subsystems; reactions are grouped by the subsystem or pathway that their identifiers have in BiGG, VMH, KEGG or MetaCyc, so a group may be only a fragment of its pathway.

reaction | equation | compartment | EC | gene rule | PMID
Glutamate dehydrogenase [NAD(P)+] | L-Glutamate + H2O + Nicotinamide adenine dinucleotide phosphate <=> 2-Oxoglutarate + H+ + Nicotinamide adenine dinucleotide phosphate - reduced + Ammonium | chloroplast | 1.4.1.13, 1.4.1.3, 1.4.1.4 | PVX_085005 or PVX_085625 | -